Ionizing radiation (IR) induces genomic and mitochondrial DNA damage and activates the apoptosis program in tumor cells
Cancer-host battles: measures and countermeasures in radiation-induced caspase activation and tumor immunogenicity. M. M. Rosado, et al. Cell Mol Immunol. 2020 Oct;17(10):1022-1023. PMC7608449, F1

Ionizing radiation (IR) induces genomic and mitochondrial DNA damage and activates the apoptosis program in tumor cells. In the presence of a caspase inhibitor (emricasan), the activity of caspase 9 (Casp9), a key component of the mitochondrion-triggered intrinsic pathway, is suppressed, and tumor cells can sense fragmented DNA. Tumor cells are induced to produce type I interferon (IFN-I), which activates innate and adaptive immune cells. Tumor cells also react to IFN-I by upregulating PD-L1, a ligand for the immune checkpoint PD-1 that negatively controls immune responses and limits the action of tumor-antigen-specific cytotoxic CD8 T cells. Systemic administration of an anti-PD-L1 antibody, intratumor administration of emricasan and local radiotherapy synergize to induce an effective systemic antitumor response able to control primary and secondary tumor growth through a CD8 T-cell-dependent abscopal effect.

Candidate Homo sapiens genes, from OCR of the figure and alias matching: CD274, CASP9, CD8A, CD8B
